Polb (DNA polymerase beta)
Rattus norvegicus, PhosphoSitePlus regulatory sites

Protein type: DNA repair, damage; DNA replication; EC 2.7.7.7; Lyase; Transferase
UniProt: P06766

Modified sites with a known effect (2):
- S44 phosphorylation: NAYRKAAsVIAKYPH | domain HHH_8 | function: enzymatic activity, inhibited | PMID 2040602
- S55 phosphorylation: KYPHKIKsGAEAKKL | domain HHH_8 | function: enzymatic activity, inhibited | PMID 2040602
